Neobyakangelicol
KEGG compound C17126

Properties
  Formula: C17H16O6
  Exact mass: 316.0947
  Mol weight: 316.30

Cross-references
  PubChem: 96023591
  ChEBI: 80942
  J-GLOBAL: J142.157C
